Peptidoglycan recycling in Salinibacter ruber (strain DSM 13855 / M31)

Class: Cell wall biogenesis

Member: Anhydro-N-acetylmuramic acid kinase, gene anmK (SRU_2425), UniProt Q2RZV7, EC 2.7.1.170
  1,6-anhydro-N-acetyl-beta-muramate + ATP + H2O = N-acetyl-D-muramate 6-phosphate + ADP + H(+) [RHEA:24952]
  Function: Catalyzes the specific phosphorylation of 1,6-anhydro-N-acetylmuramic acid (anhMurNAc) with the simultaneous cleavage of the 1,6-anhydro ring, generating MurNAc-6-P. Is required for the utilization of anhMurNAc either imported from the medium or derived from its own cell wall murein, and thus plays a role in cell wall recycling.
  Evidence for the pathway: by sequence model
